Organism: Drosophila melanogaster
Source: DroID transcription factor to gene interactions

Targets from REDfly-18-JAN-11 (2):
- ato (atonal)
- so (sine oculis)

Transcription factor: ey (eyeless)
